Model of the effect of the Ras/Erk vs. the PI3k/Akt pathways
PI3k and Stat3: Oncogenes that are Required for Gap Junctional, Intercellular Communication. Mulu Geletu, et al. Cancers (Basel). 2019 Feb;11(2):167. PMC6406562, Figure 2

Model of the effect of the Ras/Erk vs. the PI3k/Akt pathways. mT binds to, activates and is phosphorylated by Src family kinases. The mT-pY250 site binds the Shc adaptor which triggers activation of the Ras/Erk pathway, leading to GJIC suppression. The mT-pY315 site binds the p85 regulatory subunit of PI3k, triggering activation of Akt, leading to GJIC increase. Upon wt-mT expression the Ras pathway prevails with elimination of communication as a result. Interestingly, neoplastic transformation by mT requires both pathways. Not shown: mT-pY322 activates PLCγ and PKC, which suppresses GJIC.

Automatic matches of the figure's words to Mus musculus gene names (unchecked): Src, ras, Kin
